Pokhilko2010_CircClock (BioModels BIOMD0000000273)

Organism: Arabidopsis thaliana
Publication: PMID 20865009
Annotated as: GO:0042752

This a model from the article:
Data assimilation constrains new connections and components in a complex, eukaryotic circadian clock model.
Pokhilko A, Hodge SK, Stratford K, Knox K, Edwards KD, Thomson AW, Mizuno T, Millar AJ. Mol Syst Biol.2010 Sep 21;6:416. 20865009,
Abstract:
Circadian clocks generate 24-h rhythms that are entrained by the day/night cycle. Clock circuits include several light inputs and interlocked feedback loops, with complex dynamics. Multiple biological components can contribute to each part of the circuit in higher organisms. Mechanistic models with morning, evening and central feedback loops have provided a heuristic framework for the clock in plants, but were based on transcriptional control. Here, we model observed, post-transcriptional and post-translational regulation and constrain many parameter values based on experimental data. The model's feedback circuit is revised and now includes PSEUDO-RESPONSE REGULATOR 7 (PRR7) and ZEITLUPE. The revised model matches data in varying environments and mutants, and gains robustness to parameter variation. Our results suggest that the activation of important morning-expressed genes follows their release from a night inhibitor (NI). Experiments inspired by the new model support the predicted NI function and show that the PRR5 gene contributes to the NI. The multiple PRR genes of Arabidopsis uncouple events in the late night from light-driven responses in the day, increasing the flexibility of rhythmic regulation.

Compartments: def (size 1) GO:0005623

Species
- cG: initial 0.0238; UniProt Q9SQI2 GI
- cG_m: initial 0.119; CHEBI:33699
- cL: initial 0.416; UniProt P92973 CCA1; UniProt Q6R0H1 LHY
- cL_m: initial 1; CHEBI:33699
- cLm: initial 0.054; UniProt P92973 CCA1; UniProt Q6R0H1 LHY
- cNI: initial 0.044; CHEBI:35222
- cNI_m: initial 0.0065; CHEBI:35222; CHEBI:33699
- cP: initial 0.825
- cP7: initial 0.019; UniProt Q93WK5 APRR7
- cP7_m: initial 0.075; CHEBI:33699
- cP9: initial 0.056; UniProt Q8L500 APRR9
- cP9_m: initial 0.35; CHEBI:33699
- cT: initial 0.393; UniProt Q9LKL2 APRR1
- cT_m: initial 0.25; CHEBI:33699
- cTm: initial 0.24; UniProt Q9LKL2 APRR1
- cY: initial 0.1; CHEBI:36080
- cY_m: initial 0.093; CHEBI:33699; KEGG C00046
- cZG: initial 0.0774; UniProt Q9SQI2 GI; UniProt Q94BT6 ADO1
- cZTL: initial 0.323; UniProt Q94BT6 ADO1

Reactions
1. cL_m_trscr (transcription): (nothing) => cL_m
   modifiers: cNI, cP, cP7, cP9, cTm
   rate = def * function_4_cL_m_trscr(L, a, b, cNI, cP, cP7, cP9, cTm, def, g1, g2, n0, n1, q1)
   GO:0009299
2. cL_m_degr (degradation): cL_m => (nothing)
   rate = def * function_4_cL_m_degr(D, L, cL_m, def, m1, m2)
   GO:0006402
3. cL_trsl (translation): (nothing) => cL
   modifier: cL_m
   rate = def * function_4_cL_trsl(D, L, cL_m, def, p1, p2)
   GO:0006412
4. cL_degr (degradation): cL => (nothing)
   rate = def * function_4_cL_degr(c, cL, def, g3, m3, p3)
   GO:0030163
5. cL_modif (biochemical reaction): (nothing) => cLm
   modifier: cL
   rate = def * function_4_cL_modif(c, cL, def, g3, p3)
   GO:0006464
6. cLm_degr (degradation): cLm => (nothing)
   rate = def * function_4_cLm_degr(cLm, def, m4)
   GO:0030163
7. cT_m_trscr (transcription): (nothing) => cT_m
   modifiers: cL, cY
   rate = def * function_4_cT_m_trscr(cL, cY, d, def, e, g4, g5, n2, n3)
   GO:0009299
8. cT_m_degr (degradation): cT_m => (nothing)
   rate = def * function_4_cT_m_degr(cT_m, def, m5)
   GO:0006402
9. cT_trsl (translation): (nothing) => cT
   modifier: cT_m
   rate = def * function_4_cT_trsl(cT_m, def, p4)
   GO:0006412
10. cT_degr (degradation): cT => (nothing)
   modifiers: cZG, cZTL
   rate = def * function_4_cT_degr(D, L, cT, cZG, cZTL, def, m6, m7, m8, p5)
   GO:0030163
11. cT_modif (biochemical reaction): (nothing) => cTm
   modifier: cT
   rate = def * function_4_cT_modif(cT, def, f, g6, p15)
   GO:0006464
12. cTm_degr (degradation): cTm => (nothing)
   rate = def * function_4_cTm_degr(D, L, cTm, def, m25, m26)
   GO:0030163
13. cY_m_trscr (transcription): (nothing) => cY_m
   modifiers: cL, cP, cT
   rate = def * function_4_cY_m_trscr(D, L, cL, cP, cT, def, g, g16, g7, n5, n6, q2, s)
   GO:0009299
14. cY_m_degr (degradation): cY_m => (nothing)
   rate = def * function_4_cY_m_degr(cY_m, def, m9)
   GO:0006402
15. cY_trsl (translation): (nothing) => cY
   modifier: cY_m
   rate = def * function_4_cY_trsl(cY_m, def, p6)
   GO:0006412
16. cY_degr (degradation): cY => (nothing)
   rate = def * function_4_cY_degr(cY, def, m10)
   GO:0030163
17. cP_trsl (translation): (nothing) => cP
   rate = def * function_4_cP_trsl(D, cP, def, p7)
   GO:0006412
18. cP_degr (degradation): cP => (nothing)
   rate = def * function_4_cP_degr(L, cP, def, m11)
   GO:0030163
19. cP9_m_trscr (transcription): (nothing) => cP9_m
   modifiers: cL, cP, cT
   rate = def * function_4_cP9_m_trscr(L, cL, cP, cT, def, g8, g9, h, i, n4, n7, q3)
   GO:0009299
20. cP9_m_degr (degradation): cP9_m => (nothing)
   rate = def * function_4_cP9_m_degr(cP9_m, def, m12)
   GO:0006402
21. cP9_trsl (translation): (nothing) => cP9
   modifier: cP9_m
   rate = def * function_4_cP9_trsl(cP9_m, def, p8)
   GO:0006412
22. cP9_degr (degradation): cP9 => (nothing)
   rate = def * function_4_cP9_degr(D, L, cP9, def, m13, m22)
   GO:0030163
23. cP7_m_trscr (transcription): (nothing) => cP7_m
   modifiers: cL, cLm, cP9
   rate = def * function_4_cP7_m_trscr(cL, cLm, cP9, def, g10, g11, j, k, n8, n9)
   GO:0009299
24. cP7_m_degr (degradation): cP7_m => (nothing)
   rate = def * function_4_cP7_m_degr(cP7_m, def, m14)
   GO:0006402
25. cP7_trsl (translation): (nothing) => cP7
   modifier: cP7_m
   rate = def * function_4_cP7_trsl(cP7_m, def, p9)
   GO:0006412
26. cP7_degr (degradation): cP7 => (nothing)
   rate = def * function_4_cP7_degr(D, L, cP7, def, m15, m23)
   GO:0030163
27. cNI_m_trscr (transcription): (nothing) => cNI_m
   modifiers: cLm, cP7
   rate = def * function_4_cNI_m_trscr(cLm, cP7, def, g12, g13, l, m, n10, n11)
   GO:0009299
28. cNI_m_degr (degradation): cNI_m => (nothing)
   rate = def * function_4_cNI_m_degr(cNI_m, def, m16)
   GO:0006402
29. cNI_trsl (translation): (nothing) => cNI
   modifier: cNI_m
   rate = def * function_4_cNI_trsl(cNI_m, def, p10)
   GO:0006412
30. cNI_degr (degradation): cNI => (nothing)
   rate = def * function_4_cNI_degr(D, L, cNI, def, m17, m24)
   GO:0030163
31. cG_m_trscr (transcription): (nothing) => cG_m
   modifiers: cL, cP, cT
   rate = def * function_4_cG_m_trscr(L, cL, cP, cT, def, g14, g15, n, n12, o, q4)
   GO:0009299
32. cG_m_degr (degradation): cG_m => (nothing)
   rate = def * function_4_cG_m_degr(cG_m, def, m18)
   GO:0006402
33. cG_trsl (translation): (nothing) => cG
   modifier: cG_m
   rate = def * function_4_cG_trsl(cG_m, def, p11)
   GO:0006412
34. cG_degr (degradation): cG => (nothing)
   rate = def * function_4_cG_degr(cG, def, m19)
   GO:0030163
35. cG_cZTL_assoc (protein complex formation): cG + cZTL <=> cZG
   rate = def * function_4_cG_cZTL_assoc(D, L, cG, cZG, cZTL, def, p12, p13)
   GO:0006461
36. cZTL_trsl (transcription): (nothing) => cZTL
   rate = def * function_4_cZTL_trsl(def, p14)
   GO:0006412
37. cZTL_degr (degradation): cZTL => (nothing)
   rate = def * function_4_cZTL_degr(cZTL, def, m20)
   GO:0030163
38. cZG_degr (degradation): cZG => (nothing)
   rate = def * function_4_cZG_degr(cZG, def, m21)
   GO:0030163

Rules and equations
- L = 0.5 * (1 + tanh((time - 24 * floor(time / 24)) / 0.5) - (1 + tanh((time - 24 * floor(time / 24) - 12) / 0.5)) + 1 + tanh((time - 24 * floor(time / 24) - 24) / 0.5))
- D = 1 - L

Functions
- function_4_cT_degr(D, L, cT, cZG, cZTL, def, m6, m7, m8, p5) = ((m6 * L + m7 * D) * cT * (p5 * cZTL + cZG) + m8 * cT) / def
- function_4_cNI_m_degr(cNI_m, def, m16) = m16 * cNI_m / def
- function_4_cNI_m_trscr(cLm, cP7, def, g12, g13, l, m, n10, n11) = (n10 * cLm^l / (cLm^l + g12^l) + n11 * cP7^m / (cP7^m + g13^m)) / def
- function_4_cY_trsl(cY_m, def, p6) = p6 * cY_m / def
- function_4_cP7_degr(D, L, cP7, def, m15, m23) = (m15 * L + m23 * D) * cP7 / def
- function_4_cT_trsl(cT_m, def, p4) = p4 * cT_m / def
- function_4_cY_m_trscr(D, L, cL, cP, cT, def, g, g16, g7, n5, n6, q2, s) = (L * q2 * cP + (n5 * L + n6 * D) * g7^s / (cT^s + g7^s) * g16^g / (cL^g + g16^g)) / def
- function_4_cT_m_trscr(cL, cY, d, def, e, g4, g5, n2, n3) = (n2 * cY^d / (cY^d + g4^d) + n3) * g5^e / (cL^e + g5^e) / def
- function_4_cT_m_degr(cT_m, def, m5) = m5 * cT_m / def
- function_4_cNI_trsl(cNI_m, def, p10) = p10 * cNI_m / def
- function_4_cZTL_trsl(def, p14) = p14 / def
- function_4_cP7_m_degr(cP7_m, def, m14) = m14 * cP7_m / def
- function_4_cY_m_degr(cY_m, def, m9) = m9 * cY_m / def
- function_4_cLm_degr(cLm, def, m4) = m4 * cLm / def
- function_4_cL_modif(c, cL, def, g3, p3) = p3 * cL^c / (cL^c + g3^c) / def
- function_4_cL_degr(c, cL, def, g3, m3, p3) = (m3 * cL + p3 * cL^c / (cL^c + g3^c)) / def
- function_4_cL_trsl(D, L, cL_m, def, p1, p2) = cL_m * (p1 * L + p2 * D) / def
- function_4_cP9_m_degr(cP9_m, def, m12) = m12 * cP9_m / def
- function_4_cY_degr(cY, def, m10) = m10 * cY / def
- function_4_cP_degr(L, cP, def, m11) = m11 * cP * L / def
- function_4_cTm_degr(D, L, cTm, def, m25, m26) = (m25 * L + m26 * D) * cTm / def
- function_4_cP_trsl(D, cP, def, p7) = p7 * D * (1 - cP) / def
- function_4_cG_cZTL_assoc(D, L, cG, cZG, cZTL, def, p12, p13) = (p12 * L * cZTL * cG - p13 * D * cZG) / def
- function_4_cG_m_trscr(L, cL, cP, cT, def, g14, g15, n, n12, o, q4) = (L * q4 * cP + n12 * L * g15^o / (cL^o + g15^o) * g14^n / (cT^n + g14^n)) / def
- function_4_cG_degr(cG, def, m19) = m19 * cG / def
- function_4_cZG_degr(cZG, def, m21) = m21 * cZG / def
- function_4_cL_m_trscr(L, a, b, cNI, cP, cP7, cP9, cTm, def, g1, g2, n0, n1, q1) = (n0 * L + L * q1 * cP + n1 * cTm^b / (cTm^b + g2^b)) * g1^a / ((cP9 + cP7 + cNI)^a + g1^a) / def
- function_4_cL_m_degr(D, L, cL_m, def, m1, m2) = (m1 * L + m2 * D) * cL_m / def
- function_4_cG_trsl(cG_m, def, p11) = p11 * cG_m / def
- function_4_cP9_m_trscr(L, cL, cP, cT, def, g8, g9, h, i, n4, n7, q3) = (L * q3 * cP + (n4 * L + n7 * cL^i / (cL^i + g9^i)) * g8^h / (cT^h + g8^h)) / def
- function_4_cP9_degr(D, L, cP9, def, m13, m22) = (m13 * L + m22 * D) * cP9 / def
- function_4_cP7_trsl(cP7_m, def, p9) = p9 * cP7_m / def
- function_4_cP7_m_trscr(cL, cLm, cP9, def, g10, g11, j, k, n8, n9) = (n8 * (cLm + cL)^j / ((cLm + cL)^j + g10^j) + n9 * cP9^k / (cP9^k + g11^k)) / def
- function_4_cNI_degr(D, L, cNI, def, m17, m24) = (m17 * L + m24 * D) * cNI / def
- function_4_cG_m_degr(cG_m, def, m18) = m18 * cG_m / def
- function_4_cP9_trsl(cP9_m, def, p8) = p8 * cP9_m / def
- function_4_cZTL_degr(cZTL, def, m20) = m20 * cZTL / def
- function_4_cT_modif(cT, def, f, g6, p15) = p15 * cT^f / (cT^f + g6^f) / def

Parameters
n0 = 0.4; n1 = 1.8; n2 = 0.7; n3 = 0.06; n4 = 0; n5 = 3.4; n6 = 1.25; n7 = 0.2; n8 = 0.42; n9 = 0.26; n10 = 0.18; n11 = 0.71
n12 = 2.3; g1 = 0.1; g2 = 0.28; g3 = 0.4; g4 = 0.91; g5 = 0.3; g6 = 0.3; g7 = 0.18; g8 = 0.14; g9 = 0.3; g10 = 0.7; g11 = 0.7
g12 = 0.5; g13 = 0.6; g14 = 0.17; g15 = 0.4; g16 = 0.2; m1 = 0.54; m2 = 0.24; m3 = 0.2; m4 = 0.2; m5 = 0.3; m6 = 0.25; m7 = 0.5
m8 = 0.1; m9 = 1; m10 = 0.3; m11 = 1; m12 = 1; m13 = 0.32; m14 = 0.28; m15 = 0.31; m16 = 0.5; m17 = 0.3; m18 = 1; m19 = 0.2
m20 = 1.2; m21 = 0.2; m22 = 2; m23 = 1; m24 = 0.405; m25 = 0.28; m26 = 0.14; a = 2; b = 3; c = 3; d = 2.5; e = 2
f = 3; h = 2; g = 2; i = 3; j = 3; k = 3; l = 2; m = 2; n = 1; o = 2; s = 3; p1 = 0.4
p2 = 0.27; p3 = 0.1; p4 = 0.268; p5 = 1; p6 = 0.44; p7 = 0.3; p8 = 0.7; p9 = 0.4; p10 = 0.36; p11 = 0.23; p12 = 30; p13 = 0.4
p14 = 0.45; p15 = 0.05; q1 = 0.8; q2 = 0.5; q3 = 2.9; q4 = 0.6; dawn = 0; dusk = 12; dawn1 = 0; dusk1 = 3; dawn2 = 9; dusk2 = 12
parameter_1 (quantity) = 0.5